A compound

Properties
* Formula: C35H56
* Exact mass: 476.4382
* Mol weight: 476.82

Reactions
* all-trans-Heptaprenyl diphosphate <=> this compound + Diphosphate (R10009, EC 4.2.3.130)
* Sporulenol <=> this compound + H2O (R10269, EC 4.2.1.137)

Name of this compound: Tetraprenyl-beta-curcumene
KEGG compound C20276

Cross-references
* PubChem: 163312016
